Organism: Enterobacter sp. (strain 638)

Sub-pathway: D-glyceraldehyde 3-phosphate and glycerone phosphate from D-glucose
Step 2 of 4: Glucose-6-phosphate isomerase, gene pgi (Ent638_0230), UniProt A4W5E0, EC 5.3.1.9
  alpha-D-glucose 6-phosphate = beta-D-fructose 6-phosphate [RHEA:11816]
  Location: Cytoplasm
  Evidence for the pathway: by sequence model
Step 3 of 4: ATP-dependent 6-phosphofructokinase, gene pfkA (Ent638_4056), UniProt A4WG81, EC 2.7.1.11
  beta-D-fructose 6-phosphate + ATP = beta-D-fructose 1,6-bisphosphate + ADP + H(+) [RHEA:16109]
  Cofactors: Mg(2+)
  Regulation: Allosterically activated by ADP and other diphosphonucleosides, and allosterically inhibited by phosphoenolpyruvate.
  Location: Cytoplasm
  Function: Catalyzes the phosphorylation of D-fructose 6-phosphate to fructose 1,6-bisphosphate by ATP, the first committing step of glycolysis.
  Evidence for the pathway: by sequence model

Sub-pathway: D-glyceraldehyde 3-phosphate from glycerone phosphate
Step 1 of 1: Triosephosphate isomerase, gene tpiA (Ent638_4052), UniProt A4WG77, EC 5.3.1.1
  D-glyceraldehyde 3-phosphate = dihydroxyacetone phosphate [RHEA:18585]
  Location: Cytoplasm
  Function: Involved in the gluconeogenesis. Catalyzes stereospecifically the conversion of dihydroxyacetone phosphate (DHAP) to D-glyceraldehyde-3-phosphate (G3P).
  Evidence for the pathway: by sequence model

Sub-pathway: pyruvate from D-glyceraldehyde 3-phosphate
Step 2 of 5: Phosphoglycerate kinase, gene pgk (Ent638_3339), UniProt A4WE71, EC 2.7.2.3
  (2R)-3-phosphoglycerate + ATP = (2R)-3-phospho-glyceroyl phosphate + ADP [RHEA:14801]
  Location: Cytoplasm
  Evidence for the pathway: by sequence model
Step 3 of 5: 2,3-bisphosphoglycerate-dependent phosphoglycerate mutase, gene gpmA (Ent638_1246), UniProt A4W897, EC 5.4.2.11
  (2R)-2-phosphoglycerate = (2R)-3-phosphoglycerate [RHEA:15901]
  Evidence for the pathway: by sequence model
Step 3 of 5: Probable phosphoglycerate mutase GpmB, gene gpmB (Ent638_0556), UniProt A4W6B3, EC 5.4.2.-
  (2R)-2-phosphoglycerate = (2R)-3-phosphoglycerate [RHEA:15901]
  Evidence for the pathway: by sequence model
Step 3 of 5: 2,3-bisphosphoglycerate-independent phosphoglycerate mutase, gene gpmI (Ent638_0123), UniProt A4W533, EC 5.4.2.12
  (2R)-2-phosphoglycerate = (2R)-3-phosphoglycerate [RHEA:15901]
  Cofactors: Mn(2+)
  Function: Catalyzes the interconversion of 2-phosphoglycerate and 3-phosphoglycerate.
  Evidence for the pathway: by sequence model
Step 4 of 5: Enolase, gene eno (Ent638_3233), UniProt A4WDW7, EC 4.2.1.11
  (2R)-2-phosphoglycerate = phosphoenolpyruvate + H2O [RHEA:10164]
  Cofactors: Mg(2+)
  Location: Cytoplasm. Secreted. Cell surface
  Evidence for the pathway: by sequence model

Pathway: glycolysis (carbohydrate degradation) in Enterobacter sp. (strain 638).
